Nitrosobenzene (cpd04226) in ModelSEED biochemistry

formula C6H5NO, charge 0, mass 107.0; SMILES O=Nc1ccccc1; InChIKey NLRKCXQQSUWLCH-UHFFFAOYSA-N

Synonyms: NOB

KEGG C06876; MetaCyc NITROSOBENZENE; ChEBI 27986

Formed in:
- NADPH + H+ + Nitrobenzol => H2O + NADP + Nitrosobenzene (rxn03701, EC 1.7.1.-)
Consumed in:
- NADPH + H+ + Nitrosobenzene <=> NADP + N-Hydroxyarylamine (rxn03700, EC 1.7.1.-)